Signed pathway graph from Reactome. Organism: Homo sapiens.

- BiP:unfolded protein complex is a complex of ATF6-alpha:BiP Complex
- MBTPS1 activates or gives rise to (+) ATF6
- MBTPS2 activates or gives rise to (+) ATF6
- ATF6 is released or formed from ATF6-alpha:BiP Complex
- ATF6 activates or gives rise to (+) ATF6

Genes (3): ATF6, MBTPS1, MBTPS2

Pathway: Activation of Chaperones by ATF6-alpha